Organism: Mus musculus
Source: miRTarBase
Content: experimentally tested microRNA to target interactions; genes are those of the organism named

Weak evidence from HITS-CLIP, PMID 19536157 (2):
- Cog7 (component of oligomeric golgi complex 7)
- Zzz3 (zinc finger, ZZ domain containing 3)

Weak evidence from HITS-CLIP, PMID 21258322 (4):
Mdp1 Nfib Psmb11 Tpmt

Weak evidence from HITS-CLIP, PMID 23142080 (1):
Tfb2m

Weak evidence from HITS-CLIP, PMID 25083871 (2):
Srrm4, Stx8

microRNA: mmu-miR-324-3p
